Published model iJS747: N-Glycan biosynthesis
Organism: Geobacter sulfurreducens PCA
1 reaction and 2 genes.
The model file names no subsystems; reactions are grouped by the subsystem or pathway that their identifiers have in BiGG, VMH, KEGG or MetaCyc, so a group may be only a fragment of its pathway.

1. Dolichyl-phosphate D-mannosyltransferase (DOLPMT)
   dolp + gdpman => dolmanp + gdp  (cytoplasm)
   Genes: GSU0623 or GSU2553

Genes: GSU0623, GSU2553